MNXR183246: dTDP-3-aminohexose N,N-dimethyltransferase (dTDP-L-megosamine-forming)

Reaction: dTDP-L-megosamine (MNXM6262) = dTDP-L-ristosamine (MNXM8571)
Not balanced or not checked.
Compounds:
- dTDP-L-megosamine (MNXM6262; chebi:29730), C18H31N3O13P2, charge 0, SMILES CC1=CN([C@H]2C[C@H](O)[C@@H](COP(=O)(O)OP(=O)(O)O[C@@H]3C[C@@H](N(C)C)[C@@H](O)[C@H](C)O3)O2)C(=O)NC1=O
- dTDP-L-ristosamine (MNXM8571; chebi:81495), C16H27N3O13P2, charge 0, SMILES CC1=CN([C@H]2C[C@H](O)[C@@H](COP(=O)(O)OP(=O)(O)O[C@@H]3C[C@@H](N)[C@@H](O)[C@H](C)O3)O2)C(=O)NC1=O

The same reaction in each source database:
- ModelSEED rxn39914 (dTDP-3-aminohexose N,N-dimethyltransferase (dTDP-L-megosamine-forming)): dTDP-L-ristosamine = dTDP-L-megosamine
